OptFlux repository model iVW583: Butanoate metabolism
Organism: an organism that the file does not name
66 reactions and 57 genes.

1. 3-hydroxybutyrate dehydrogenase (323), EC 1.1.1.30
   NAD + RHYDROXYBUTANOATE → ACTAC + NADH  (cytoplasm)
   Genes: Contig1738.orf5

2. 3-hydroxybutyrate dehydrogenase (324), EC 1.1.1.30
   NAD + RHYDROXYBUTANOATE → ACTAC + NADH  (cytoplasm)
   Genes: Contig1771.orf7

3. 3-hydroxybutyrate dehydrogenase (325), EC 1.1.1.30
   NAD + RHYDROXYBUTANOATE → ACTAC + NADH  (cytoplasm)
   Genes: Contig2039.orf6

4. 3-hydroxybutyrate dehydrogenase (326), EC 1.1.1.30
   NAD + RHYDROXYBUTANOATE → ACTAC + NADH  (cytoplasm)
   Genes: Contig2142.orf12

5. acetoacetyl-CoA reductase (328), EC 1.1.1.36
   NADP + RHYDROXYBUTANOYL ⇌ AACCOA + NADPH  (cytoplasm)
   Genes: Contig1931.orf6

6. 3-hydroxybutyryl-CoA dehydrogenase (316), EC 1.1.1.157
   AACCOA + NADPH ⇌ HC040COA + NADP  (cytoplasm)
   Genes: Contig914.orf4

7. 3-hydroxybutyryl-CoA dehydrogenase (317), EC 1.1.1.157
   AACCOA + NADPH ⇌ HC040COA + NADP  (cytoplasm)
   Genes: Contig1623.orf8

8. 3-hydroxybutyryl-CoA dehydrogenase (318), EC 1.1.1.157
   AACCOA + NADPH ⇌ HC040COA + NADP  (cytoplasm)
   Genes: Contig1793.orf1

9. 3-hydroxybutyryl-CoA dehydrogenase (319), EC 1.1.1.157
   AACCOA + NADPH ⇌ HC040COA + NADP  (cytoplasm)
   Genes: Contig2127.orf8

10. 3-hydroxybutyryl-CoA dehydrogenase (320), EC 1.1.1.157
   AACCOA + NADPH ⇌ HC040COA + NADP  (cytoplasm)
   Genes: Contig2132.orf1

11. 3-hydroxybutyryl-CoA dehydrogenase (321), EC 1.1.1.157
   AACCOA + NADPH ⇌ HC040COA + NADP  (cytoplasm)
   Genes: Contig1046.orf3

12. 3-hydroxybutyryl-CoA dehydrogenase (322), EC 1.1.1.157
   AACCOA + NADPH ⇌ HC040COA + NADP  (cytoplasm)
   Genes: Contig1903.orf9

13. 3-hydroxyacyl-CoA dehydrogenase (327), EC 1.1.1.35
   AACCOA + NADH ⇌ HC040COA + NAD  (cytoplasm)
   Genes: Contig1046.orf3

14. enoyl-CoA hydratase (370), EC 4.2.1.17
   CROTONOYLCOA ⇌ HC040COA  (cytoplasm)
   Genes: Contig1903.orf9

15. enoyl-CoA hydratase (371), EC 4.2.1.17
   CROTONOYLCOA ⇌ HC040COA  (cytoplasm)
   Genes: Contig657.orf1

16. enoyl-CoA hydratase (372), EC 4.2.1.17
   CROTONOYLCOA ⇌ HC040COA  (cytoplasm)
   Genes: Contig968.orf1

17. enoyl-CoA hydratase (373), EC 4.2.1.17
   CROTONOYLCOA ⇌ HC040COA  (cytoplasm)
   Genes: Contig1382.orf3

18. enoyl-CoA hydratase (374), EC 4.2.1.17
   CROTONOYLCOA ⇌ HC040COA  (cytoplasm)
   Genes: Contig1629.orf2

19. enoyl-CoA hydratase (375), EC 4.2.1.17
   CROTONOYLCOA ⇌ HC040COA  (cytoplasm)
   Genes: Contig1677.orf2

20. enoyl-CoA hydratase (376), EC 4.2.1.17
   CROTONOYLCOA ⇌ HC040COA  (cytoplasm)
   Genes: Contig1678.orf3

21. enoyl-CoA hydratase (377), EC 4.2.1.17
   CROTONOYLCOA ⇌ HC040COA  (cytoplasm)
   Genes: Contig1788.orf3

22. enoyl-CoA hydratase (378), EC 4.2.1.17
   CROTONOYLCOA ⇌ HC040COA  (cytoplasm)
   Genes: Contig1939.orf7

23. enoyl-CoA hydratase (379), EC 4.2.1.17
   CROTONOYLCOA ⇌ HC040COA  (cytoplasm)
   Genes: Contig2028.orf5

24. enoyl-CoA hydratase (380), EC 4.2.1.17
   CROTONOYLCOA ⇌ HC040COA  (cytoplasm)
   Genes: Contig2128.orf25

25. 3-hydroxybutyryl-CoA epimerase (381), EC 5.1.2.3
   RHYDROXYBUTANOYL ⇌ HC040COA  (cytoplasm)
   Genes: Contig1903.orf9

26. acetoacetyl-CoA reductase (329), EC 1.1.1.36
   NADP + RHYDROXYBUTANOYL ⇌ AACCOA + NADPH  (cytoplasm)
   Genes: Contig2098.orf4

27. acetoacetyl-CoA reductase (330), EC 1.1.1.36
   NADP + RHYDROXYBUTANOYL ⇌ AACCOA + NADPH  (cytoplasm)
   Genes: Contig2123.orf14

28. acetoin dehydrogenase (331), EC 1.1.1.5
   DAC + NADPH ⇌ ACT + NADP  (cytoplasm)
   Genes: Contig1922.orf1

29. acetoin dehydrogenase (332), EC 1.1.1.5
   DAC + NADPH ⇌ ACT + NADP  (cytoplasm)
   Genes: Contig2023.orf1

30. acetoin dehydrogenase (333), EC 1.1.1.5
   DAC + NADPH ⇌ ACT + NADP  (cytoplasm)
   Genes: Contig2078.orf5

31. acetoin dehydrogenase (334), EC 1.1.1.5
   DAC + NADPH ⇌ ACT + NADP  (cytoplasm)
   Genes: Contig2098.orf4

32. acetoin dehydrogenase (335), EC 1.1.1.5
   DAC + NADPH ⇌ ACT + NADP  (cytoplasm)
   Genes: Contig937.orf1

33. acyl-CoA dehydrogenase (358), EC 1.3.99.3
   MK + PROPIONYLCOA → ACRCOA + MKH2  (cytoplasm)
   Genes: Contig1939.orf4

34. acyl-CoA dehydrogenase (359), EC 1.3.99.3
   MK + PROPIONYLCOA → ACRCOA + MKH2  (cytoplasm)
   Genes: Contig2128.orf10

35. acetolactate synthase (360), EC 2.2.1.6
   2 PYR → ACLAC + CO2  (cytoplasm)
   Genes: Contig1478.orf2

36. acetolactate synthase (361), EC 2.2.1.6
   2 PYR → ACLAC + CO2  (cytoplasm)
   Genes: Contig1500.orf2

37. acetolactate synthase (362), EC 2.2.1.6
   2 PYR → ACLAC + CO2  (cytoplasm)
   Genes: Contig1774.orf5

38. acetolactate synthase (363), EC 2.2.1.6
   2 PYR → ACLAC + CO2  (cytoplasm)
   Genes: Contig1850.orf5

39. acetolactate synthase (364), EC 2.2.1.6
   2 PYR → ACLAC + CO2  (cytoplasm)
   Genes: Contig1877.orf3

40. acetolactate synthase (365), EC 2.2.1.6
   2 PYR → ACLAC + CO2  (cytoplasm)
   Genes: Contig1938.orf7

41. hydroxymethylglutaryl-CoA lyase (369), EC 4.1.3.4
   H3MCOA → ACCOA + ACTAC  (cytoplasm)
   Genes: Contig1648.orf6

42. succinate-semialdehyde dehydrogenase (336), EC 1.2.1.16
   NADP + SUCCSAL → NADPH + SUCC  (cytoplasm)
   Genes: Contig1008.orf2

43. succinate-semialdehyde dehydrogenase (NAD+) (353), EC 1.2.1.24
   NAD + SUCCSAL ⇌ NADH + SUCC  (cytoplasm)
   Genes: Contig1569.orf2

44. succinate-semialdehyde dehydrogenase (NAD+) (354), EC 1.2.1.24
   NAD + SUCCSAL ⇌ NADH + SUCC  (cytoplasm)
   Genes: Contig1695.orf2

45. succinate-semialdehyde dehydrogenase (NAD+) (355), EC 1.2.1.24
   NAD + SUCCSAL ⇌ NADH + SUCC  (cytoplasm)
   Genes: Contig1819.orf2

46. succinate-semialdehyde dehydrogenase (NAD+) (356), EC 1.2.1.24
   NAD + SUCCSAL ⇌ NADH + SUCC  (cytoplasm)
   Genes: Contig2039.orf4

47. succinate-semialdehyde dehydrogenase (NAD+) (357), EC 1.2.1.24
   NAD + SUCCSAL ⇌ NADH + SUCC  (cytoplasm)
   Genes: Contig2064.orf6

48. succinate-semialdehyde dehydrogenase (337), EC 1.2.1.16
   NADP + SUCCSAL → NADPH + SUCC  (cytoplasm)
   Genes: Contig1476.orf7

49. succinate-semialdehyde dehydrogenase (338), EC 1.2.1.16
   NADP + SUCCSAL → NADPH + SUCC  (cytoplasm)
   Genes: Contig2029.orf6

50. succinate-semialdehyde dehydrogenase (339), EC 1.2.1.16
   NADP + SUCCSAL → NADPH + SUCC  (cytoplasm)
   Genes: Contig2039.orf4

51. succinate-semialdehyde dehydrogenase (340), EC 1.2.1.16
   NADP + SUCCSAL → NADPH + SUCC  (cytoplasm)
   Genes: Contig598.orf2

52. succinate-semialdehyde dehydrogenase (341), EC 1.2.1.16
   NADP + SUCCSAL → NADPH + SUCC  (cytoplasm)
   Genes: Contig979.orf2

53. succinate-semialdehyde dehydrogenase (342), EC 1.2.1.16
   NADP + SUCCSAL → NADPH + SUCC  (cytoplasm)
   Genes: Contig1562.orf2

54. succinate-semialdehyde dehydrogenase (343), EC 1.2.1.16
   NADP + SUCCSAL → NADPH + SUCC  (cytoplasm)
   Genes: Contig1569.orf2

55. succinate-semialdehyde dehydrogenase (344), EC 1.2.1.16
   NADP + SUCCSAL → NADPH + SUCC  (cytoplasm)
   Genes: Contig1695.orf2

56. succinate-semialdehyde dehydrogenase (345), EC 1.2.1.16
   NADP + SUCCSAL → NADPH + SUCC  (cytoplasm)
   Genes: Contig1737.orf2

57. succinate-semialdehyde dehydrogenase (346), EC 1.2.1.16
   NADP + SUCCSAL → NADPH + SUCC  (cytoplasm)
   Genes: Contig1791.orf7

58. succinate-semialdehyde dehydrogenase (347), EC 1.2.1.16
   NADP + SUCCSAL → NADPH + SUCC  (cytoplasm)
   Genes: Contig1819.orf2

59. succinate-semialdehyde dehydrogenase (348), EC 1.2.1.16
   NADP + SUCCSAL → NADPH + SUCC  (cytoplasm)
   Genes: Contig1834.orf8

60. succinate-semialdehyde dehydrogenase (349), EC 1.2.1.16
   NADP + SUCCSAL → NADPH + SUCC  (cytoplasm)
   Genes: Contig1987.orf2

61. succinate-semialdehyde dehydrogenase (350), EC 1.2.1.16
   NADP + SUCCSAL → NADPH + SUCC  (cytoplasm)
   Genes: Contig2055.orf1

62. succinate-semialdehyde dehydrogenase (351), EC 1.2.1.16
   NADP + SUCCSAL → NADPH + SUCC  (cytoplasm)
   Genes: Contig2064.orf6

63. succinate-semialdehyde dehydrogenase (352), EC 1.2.1.16
   NADP + SUCCSAL → NADPH + SUCC  (cytoplasm)
   Genes: Contig2139.orf34

64. 4-aminobutyrate transaminase (366), EC 2.6.1.19
   AKG + GABA → GLU + SUCCSAL  (cytoplasm)
   Genes: Contig1784.orf2

65. glutamate decarboxylase (368), EC 4.1.1.15
   GLU → CO2 + GABA  (cytoplasm)
   Genes: Contig1956.orf1

66. 4-aminobutyrate transaminase (367), EC 2.6.1.19
   AKG + GABA → GLU + SUCCSAL  (cytoplasm)
   Genes: Contig1888.orf2